MNXR160253: Phosphatidate phosphatase(16:1(9Z)/18:3(6Z,9Z,12Z))

Reaction: 1,2-Diacyl-sn-glycerol(16:1(9Z)/18:3(6Z,9Z,12Z)) (MNXM1091527) + phosphate (MNXM9) = 1-9-hexadecenoyl-2-6,9,12-octadecatrienoyl-sn-glycerol-3-phosphate (MNXM1093539) + H2O (WATER)
Not balanced or not checked.

The same reaction in each source database:
- BiGG PAPA_HDE_GLNA_c (Phosphatidate phosphatase(16:1(9Z)/18:3(6Z,9Z,12Z))): Phosphate + 1,2-Diacyl-sn-glycerol(16:1(9Z)/18:3(6Z,9Z,12Z)) = H2O H2O + 1-9-hexadecenoyl-2-6,9,12-octadecatrienoyl-sn-glycerol-3-phosphate
